(2E,4E,6E,8E,10E)-docosapentaenoic acid (cpd22629) in ModelSEED biochemistry

formula C22H33O2, charge -1, mass 330.0; SMILES CCCCCCCCCCC/C=C/C=C/C=C/C=C/C=C/C(=O)[O-]; InChIKey YEKFYCQGYMVFKR-MBFZXKRTSA-M

Synonyms: (2E,4E,6E,8E,10E)-docosapenta-2,4,6,8,10-enoate; (2E,4E,6E,8E,10E)-docosapentaenoate; docosa--2,4,6,8,10-pentaenoate

MetaCyc CPD-10282

Formed in:
- H2O + NADP + docosanal <=> NADPH + 12 H+ + (2E,4E,6E,8E,10E)-docosapentaenoic acid (rxn36410, EC 1.2.1.5)
- H2O + NAD + docosanal <=> NADH + 12 H+ + (2E,4E,6E,8E,10E)-docosapentaenoic acid (rxn36411, EC 1.2.1.5)